Reaction: Glycoursodeoxycholic acid 3-sulfate [side 1] + hydrogencarbonate [side 2] = Glycoursodeoxycholic acid 3-sulfate [side 2] + hydrogencarbonate [side 1]
Mass and charge balanced. Transport between compartments.

The same reaction in each source database:
- BiGG: Bicarbonate [extracellular] + Glycoursodeoxycholic acid 3-sulfate [cytosol] = Bicarbonate [cytosol] + Glycoursodeoxycholic acid 3-sulfate [extracellular]

Names: Glycoursodeoxycholic acid 3-sulfate via bicarbonate countertransport

Source identifiers: BiGG GUDCA3St
MetaNetX MNXR157982
